TACR3 mutation
KEGG variant 6870v1, Homo sapiens
Type: Loss of function
Gene: TACR3  neuromedin-K receptor

## Variations
mutations; OmimVar: 162332

## Networks
KISS1-GnRH-LH/FSH-E2 signaling (nt06323)
Neuroactive ligand signaling (nt06544)

## Diseases
Hypogonadotropic hypogonadism (H00255)

## References
Gianetti E et al. TAC3/TACR3 mutations reveal preferential activation of gonadotropin-releasing hormone release by neurokinin B in neonatal life followed by reversal in adulthood. J Clin Endocrinol Metab 95:2857-67 (2010) doi:10.1210/jc.2009-2320
Topaloglu AK et al. TAC3 and TACR3 mutations in familial hypogonadotropic hypogonadism reveal a key role for Neurokinin B in the central control of reproduction. Nat Genet 41:354-8 (2009) doi:10.1038/ng.306
Noel SD et al. TACR3 mutations disrupt NK3R function through distinct mechanisms in GnRH-deficient patients. FASEB J 28:1924-37 (2014) doi:10.1096/fj.13-240630
Francou B et al. Normosmic congenital hypogonadotropic hypogonadism due to TAC3/TACR3 mutations: characterization of neuroendocrine phenotypes and novel mutations. PLoS One 6:e25614 (2011) doi:10.1371/journal.pone.0025614
